PBK (PDZ binding kinase)
Signalling relations curated in SPIKE. Organism: Homo sapiens.

- Upstream: E2F4 activates (+) PBK by transcription regulation. CDTYPE:UNKNOWN_TRANSITION
CELLDESIGNER_TYPE: TRANSCRIPTIONGenerated from Curie catalysis cre1146 and reaction (re1146) [Calzone 2008, PMID 18319725]
- Interacts with: MBP [PMID 10779557]; CDK1 [PMID 10779557]; CEP126 (Y2H) [PMID 16169070, 17145710]; PBK [PMID 10779557]; PBK [PMID 10779557]; TRIM37 (IP) [PMID 16189514, 16713569]; GPRASP1 (IP) [PMID 16169070]; GPS2 (IP) [PMID 16169070]; DLG1 (Y2H) [PMID 10779557]; ARAF (IP) [PMID 12620389, 16189514]; MAGEA6 (IP) [PMID 17353931]; VOPP1 (Y2H) [PMID 16169070]; ZHX2 (Y2H) [PMID 12620389]; RAF1 (Y2H) [PMID 17145710]; GSTK1 (IP) [PMID 17353931]